1,3-dihydro-1-(1-((4-(6-phenyl-1H-imidazo(4,5-g)quinoxalin-7-yl)phenyl)methyl)-4-piperidinyl)-2H-benzimidazol-2-one
Rattus norvegicus, Comparative Toxicogenomics Database, MeSH C532657

Interactions in context:
- 1,3-dihydro-1-(1-((4-(6-phenyl-1H-imidazo(4,5-g)quinoxalin-7-yl)phenyl)methyl)-4-piperidinyl)-2H-benzimidazol-2-one inhibits the reaction [AGT protein results in increased cleavage of SREBF1 protein] (PMID 25398788)
- 1,3-dihydro-1-(1-((4-(6-phenyl-1H-imidazo(4,5-g)quinoxalin-7-yl)phenyl)methyl)-4-piperidinyl)-2H-benzimidazol-2-one inhibits the reaction [Bibenzyls inhibits the reaction [Rotenone results in decreased phosphorylation of AKT1 protein]] (PMID 28245986)
- 1,3-dihydro-1-(1-((4-(6-phenyl-1H-imidazo(4,5-g)quinoxalin-7-yl)phenyl)methyl)-4-piperidinyl)-2H-benzimidazol-2-one inhibits the reaction [N(6)-cyclopentyladenosine results in increased phosphorylation of AKT1 protein] (PMID 35901927)
- 1,3-dihydro-1-(1-((4-(6-phenyl-1H-imidazo(4,5-g)quinoxalin-7-yl)phenyl)methyl)-4-piperidinyl)-2H-benzimidazol-2-one inhibits the reaction [N(6)-cyclopentyladenosine results in increased expression of BCL2 protein] (PMID 35901927)
- 1,3-dihydro-1-(1-((4-(6-phenyl-1H-imidazo(4,5-g)quinoxalin-7-yl)phenyl)methyl)-4-piperidinyl)-2H-benzimidazol-2-one inhibits the reaction [N(6)-cyclopentyladenosine results in increased expression of BCL2L1 protein] (PMID 35901927)
- 1,3-dihydro-1-(1-((4-(6-phenyl-1H-imidazo(4,5-g)quinoxalin-7-yl)phenyl)methyl)-4-piperidinyl)-2H-benzimidazol-2-one inhibits the reaction [N(6)-cyclopentyladenosine results in increased expression of CAT protein] (PMID 35901927)
- 1,3-dihydro-1-(1-((4-(6-phenyl-1H-imidazo(4,5-g)quinoxalin-7-yl)phenyl)methyl)-4-piperidinyl)-2H-benzimidazol-2-one inhibits the reaction [Curcumin inhibits the reaction [sodium arsenite results in decreased phosphorylation of CREB1 protein]] (PMID 29723552)
- 1,3-dihydro-1-(1-((4-(6-phenyl-1H-imidazo(4,5-g)quinoxalin-7-yl)phenyl)methyl)-4-piperidinyl)-2H-benzimidazol-2-one inhibits the reaction [N(6)-cyclopentyladenosine results in increased expression of GPX1 protein] (PMID 35901927)
- 1,3-dihydro-1-(1-((4-(6-phenyl-1H-imidazo(4,5-g)quinoxalin-7-yl)phenyl)methyl)-4-piperidinyl)-2H-benzimidazol-2-one inhibits the reaction [Bibenzyls inhibits the reaction [Rotenone results in decreased phosphorylation of GSK3B protein]] (PMID 28245986)
- 1,3-dihydro-1-(1-((4-(6-phenyl-1H-imidazo(4,5-g)quinoxalin-7-yl)phenyl)methyl)-4-piperidinyl)-2H-benzimidazol-2-one affects the reaction [[Rotenone co-treated with Bibenzyls] affects the localization of NFE2L2 protein] (PMID 28245986)

Effects on cell and tissue processes:
- 1,3-dihydro-1-(1-((4-(6-phenyl-1H-imidazo(4,5-g)quinoxalin-7-yl)phenyl)methyl)-4-piperidinyl)-2H-benzimidazol-2-one inhibits the reaction [Hydrogen Peroxide results in increased apoptotic process], in Myoblasts, Cardiac, Cell Line (PMID 35901927)
- 1,3-dihydro-1-(1-((4-(6-phenyl-1H-imidazo(4,5-g)quinoxalin-7-yl)phenyl)methyl)-4-piperidinyl)-2H-benzimidazol-2-one inhibits the reaction [N(6)-cyclopentyladenosine inhibits the reaction [[Hydrogen Peroxide affects reactive oxygen species metabolic process] which results in increased abundance of Reactive Oxygen Species]], in Myoblasts, Cardiac, Cell Line, Intracellular Space (PMID 35901927)
